Organism: Xylella fastidiosa (strain M23)

Member: Glucose-6-phosphate isomerase, gene pgi (XfasM23_0176), UniProt B2I723, EC 5.3.1.9
  alpha-D-glucose 6-phosphate = beta-D-fructose 6-phosphate [RHEA:11816]
  Location: Cytoplasm
  Evidence for the pathway: by sequence model
Member: Triosephosphate isomerase, gene tpiA (XfasM23_0238), UniProt B2I782, EC 5.3.1.1
  D-glyceraldehyde 3-phosphate = dihydroxyacetone phosphate [RHEA:18585]
  Location: Cytoplasm
  Evidence for the pathway: by sequence model

Pathway: gluconeogenesis (carbohydrate biosynthesis) in Xylella fastidiosa (strain M23).
